# 8-Hydroxyquinoline
KEGG compound C19434
Also called: Oxyquinoline

Properties
* Formula: C9H7NO
* Exact mass: 145.0528
* Mol weight: 145.16

Comment
* Same as: D05321

Cross-references
* CAS: 148-24-3
* PubChem: 124490106
* PDB-CCD: HQY[PDBj]
